Automatic matches of the figure's words to Homo sapiens gene names (unchecked): XBP1, EIF2A, ATF6, ATF4, WFS1, RYR2

Caption: The ER stress pathway. Under situations of stress, unfolded and misfolded proteins accumulate and recruits BIP to the ER lumen. BIP dissociates from the ER stress sensors IRE1α (inositol-requiring protein 1), ATF6 (activating transcription factor 6) and PERK [protein kinase RNA (PKR)-like ER kinase] and leads to their activation. Upon dimerization and autophosphorylation, IRE1 induces the splicing of XBP1 mRNA for translation of the transcription factor spliced XBP1 protein (sXBP1). XBP1s translocates to the nucleus and controls the transcription of ER-resident chaperones, components of the ERAD machinery and genes involved in lipogenesis. Activated PERK causes the phosphorylation of eukaryotic initiation translation factor 2α (eIF2α), which increases production of activating transcription factor 4 (ATF4). ATF4 then translocates to the nucleus and induces the transcription of many genes required for ER quality control. Activated ATF6 translocates to the Golgi, where it is processed by S1P and S2P proteases. The cleaved-off cytoplasmic domain functions as a transcription factor and induces the expression of ER chaperones and XBP1. ATF6 activity is inhibited by the WFS1 protein, that through the E3 ubiquitin ligase HRD1, is responsible of ATF6 ubiquitin-mediated proteasomal degradation. ER calcium channels, ryanodine receptor (RyR) and inositol triphosphate receptor (IP3R), control efflux of calcium (Ca2+) from the ER to the cytosol. Under ER stress activation, these receptors increase the levels of cytosolic calcium and activate the calcium-dependent protease, calpain-2, which promotes cellular apoptosis
Paper: Wolfram syndrome, a rare neurodegenerative disease: from pathogenesis to future treatment perspectives. Maria Teresa Pallotta, et al. J Transl Med. 2019;17:238. PMC6651977, F1
Pathway figure: The ER stress pathway
